MNXR130243: reaction in the MetaNetX namespace

Reaction: N,N'-diacetylchitobiose + acetate = beta-D-glucosaminyl-(1->4)-N-acetyl-beta-D-glucosamine + H2O
Not balanced or not checked.
Compounds:
- N,N'-diacetylchitobiose (MNXM1106005; chebi:28681), C16H28N2O11, charge 0, SMILES CC(=O)N[C@H]1[C@H](O[C@H]2[C@H](O)[C@@H](NC(C)=O)C(O)O[C@@H]2CO)O[C@H](CO)[C@@H](O)[C@@H]1O
- acetate (MNXM26; chebi:30089), C2H3O2, charge -1, SMILES CC(=O)[O-]
- beta-D-glucosaminyl-(1->4)-N-acetyl-beta-D-glucosamine (MNXM164597; chebi:59954), C14H26N2O10, charge 0, SMILES CC(=O)N[C@@H]1[C@@H](O)[C@H](O[C@@H]2O[C@H](CO)[C@@H](O)[C@H](O)[C@H]2N)[C@@H](CO)O[C@H]1O
- H2O (WATER; mnx:WATER), H2O, charge 0, SMILES [H]O[H]
EC numbers: 3.5; 3.5.1

The same reaction in each source database:
- SABIO-RK 11090: H2O + N-Acetylchitobiose = Acetate + Chitobiose
